TXN (Homo sapiens): relations recorded in NCI Pathway Interaction Database
The pairs below are inferred automatically from reactions and complexes. Any citations are for those, not for the pair itself.

TXN changes the state of PTPN1 [PMID 9624118, 11297536, 11864611, 12802338, 14966267, 15192089].